MNXR186122: C87-trans-keto-mycolate O-mycolyltransferase

Reaction: 6-O-trans-keto-mycolyl-beta-D-mannopyranosyl-1-phosphoheptaprenol (MNXM10386) + RH (MNXM730255) = a C87-trans-keto-mycolate-[pks13] (MNXM10862) + D-mannopyranosyl-1-phosphoheptaprenol (MNXM3574)
Not balanced or not checked.
Compounds:
- 6-O-trans-keto-mycolyl-beta-D-mannopyranosyl-1-phosphoheptaprenol (MNXM10386; metacycM:CPD1G-108), C127H234O12P, charge -1, SMILES CCCCCCCCCCCCCCCCCCCCCCCCCCC(C(=O)OC[C@H]1O[C@H](OP(=O)([O-])OC/C=C(\C)CC/C=C(\C)CC/C=C(\C)CC/C=C(\C)CC/C=C(\C)CC/C=C(\C)CCC=C(C)C)[C@@H](O)[C@@H](O)[C@@H]1O)[C@H](O)CCCCCCCCCCCCCCCCC1CC1C(C)CCCCCCCCCCCCCCCCC(=O)C(C)CCCCCCCCCCCCCCCCC
- RH (MNXM730255; seedM:cpd11855), *, charge 0, SMILES [*]
- a C87-trans-keto-mycolate-[pks13] (MNXM10862; metacycM:C87-trans-keto-mycolate-pks13), C86H167O3*, charge 0, SMILES [*]C(=O)C(CCCCCCCCCCCCCCCCCCCCCCCCCC)[C@H](O)CCCCCCCCCCCCCCCCC1CC1C(C)CCCCCCCCCCCCCCCCC(=O)C(C)CCCCCCCCCCCCCCCCC
- D-mannopyranosyl-1-phosphoheptaprenol (MNXM3574; metacycM:CPD1G-69), C41H68O9P, charge -1, SMILES CC(C)=CCC/C(C)=C/CC/C(C)=C/CC/C(C)=C/CC/C(C)=C/CC/C(C)=C/CC/C(C)=C/COP(=O)([O-])O[C@H]1O[C@H](CO)[C@@H](O)[C@H](O)[C@@H]1O

The same reaction in each source database:
- ModelSEED rxn45122 (C87-trans-keto-mycolate O-mycolyltransferase): C87-trans-keto-mycolate-pks13 + D-mannopyranosyl-1-phosphoheptaprenol = RH + 6-O-trans-keto-mycolyl-beta-D-mannopyranosyl-1-phosphoheptaprenol
